brevianamide A
Mus musculus, Comparative Toxicogenomics Database, MeSH C006794

Brevianamide A results in increased expression of mRNA:
- Abcf1, Aimp1, Ccl11, Ccl12, Ccl19, Ccl20, Ccl24, Ccl25, Ccl5, Ccl8, Ccr10, Ccr9, Ccr2, Ccr3, Ccr4, Ccr6, Ccr7, Cd40lg, Cx3cl1, Cxcl12, Cxcl13, Cxcl15, Cxcl5, Cxcr2, Cxcr3, Cxcr5, Il10ra, Il10rb, Il11, Il13, Il13ra1, Il16, Il18, Il1r1, Il2rb, Il2rg, Il6ra, Il6st, Ltb, Mif, Pf4, Tgfb1, Tnf, Tnfrsf1a, Tnfrsf1b (PMID 19818335)

Brevianamide A results in decreased expression of mRNA:
- Ccl12, Ccl2, Ccl20, Ccl4, Ccl7, Cxcl1, Cxcl5, Tnf (PMID 19818335)

Brevianamide A results in increased expression of protein:
- Cxcl2, Tnf (PMID 19818335)
